Organism: Homo sapiens

Causal relations, from stimulus to outcome:
- imatinib (chemical) down-regulates the activity of PDGFRA by chemical inhibition.
  Evidence (PMID 22037378; in vitro): Our data set represents the most detailed comprehensive assessment of the reactivity of known and clinical kinase inhibitors across the kinome published to date.   The data also show that for at least 15 of the 27 kinases that are the primary, intended targets for the compounds tested and that are represented in the assay panel, selective inhibitors, as assessed by both absolute selectivity across the kinome and selectivity relative to the primary target, are among the 72 tested here.
  Evidence (PMID 22045730; Homo sapiens): Recently, imatinib, an inhibitor of several tyrosine kinases, including c-abl, c-kit and PDGFRs, was demonstrated to ameliorate dystrophic phenotypes in mdx mice by suppressing the phosphorylation of PDGFRa
- PDGFB (Platelet-derived growth factor subunit B) up-regulates the activity of PDGFRA by binding.
  Evidence (PMID 11331882; Homo sapiens): Pdgf-b activates both pdgfr-alpha and pdgfr-beta
- PDGFA (Platelet-derived growth factor subunit A) up-regulates PDGFRA by binding.
  Evidence (PMID 11803579; Homo sapiens, muscle, lung): Platelet-derived growth factors (pdgf) constitute a family of four gene products (pdgf-a-d) acting by means of two receptor tyrosine kinases, pdgfr alpha and beta. Three of the ligands (pdgf-a, -b, and -c) bind to pdgfr alpha with high affinity.
- PDGFRA (Platelet-derived growth factor receptor alpha) up-regulates the activity of PDGFRA by phosphorylation at Tyr988 (RVDSDNAyIGVTYKN), Tyr762 (SDIQRSLyDRPASYK), Tyr1018 (RLSADSGyIIPLPDI).
  Evidence (PMID 7535778; Sus scrofa, porcine aortic endothelial cell): We have identified two autophosphorylation sites, Tyr-988 and Tyr-1018, in the platelet-derived growth factor (PDGF) alpha-receptor carboxyl-terminal tail, which are involved in binding of phospholipase C-gamma (PLC-gamma). We conclude that phosphorylated Tyr-988 and Tyr-1018 in the PDGF α-receptor carboxyl-terminal tail bind PLC-γ, but this association leads to only a relatively low level of tyrosine phosphorylation and activation of PLC-γ.
  Evidence (PMID 9546424; Sus scrofa): Tyr-762 is an autophosphorylation site in the human platelet-derived growth factor (PDGF) alpha-receptor. Crk proteins associate with phosphorylated Tyr-762 in the PDGF a-receptor in vivo
- PDGFRA up-regulates ERK1/2 (protein family) (indirect).
  Evidence (PMID 24743741; Homo sapiens): To further investigate the signaling pathway through which PDGFRαpromotes the proliferation of PDGFRα+ cells, we used inhibitors of PI3K-Akt and Ras-MAPK pathways, which are known to be downstream signaling pathways of PDGFRα. Thus, both PI3K-Akt and MEK2-MAPK pathways are necessary for PDGFRα-driven proliferation.
- PDGFRA up-regulates AKT1 (indirect).
  Evidence (PMID 24743741; Homo sapiens): To further investigate the signaling pathway through which PDGFRα promotes the proliferation of PDGFRα+ cells, we used inhibitors of PI3K-Akt and Ras-MAPK pathways, which are known to be downstream signaling pathways of PDGFRα
- AKT1 (RAC-alpha serine/threonine-protein kinase) up-regulates the activity of AKT1 by phosphorylation at Ser246 (LSRERVFsEDRARFY), Thr72 (TERPRPNtFIIRCLQ).
  Evidence (PMID 16549426; in vitro): Autophosphorylation of Akt on Thr-72 and Ser-246 appeared to require prior phosphorylation of Akt on Thr-308 and Ser-473. Compared with wild-type Akt, Akt/T72A/S246A mutant exhibited markedly reduced basal Akt kinase activity and response to cellular stimulation by insulin-like growth factor-1, and also conferred less cellular resistance to doxorubicin-induced apoptosis.
- AKT1 up-regulates Fibrosis (phenotype) (indirect).
  Evidence (PMID 18483217; Homo sapiens): PDGF signaling has been implicated in several fibrotic conditions and is assumed to play a role in driving proliferation of cells with a myofibroblast phenotype.
- AKT1 up-regulates Proliferation (phenotype) (indirect).
  Evidence (PMID 24743741; Homo sapiens): Activation of PDGFRα stimulates proliferation of PDGFRα(+) cells through PI3K-Akt and MEK2-MAPK signaling pathways, and aberrant accumulation of PDGFRα(+) cells was conspicuous in muscles of patients with both genetic and non-genetic muscle diseases.
- ERK1/2 (protein family: MAPK3, MAPK1) up-regulates Proliferation (phenotype) (indirect).
  Evidence (PMID 11602185; Homo sapiens, monocyte, skeletal muscle): The GM-CSF promoted cell survival and proliferation correlated with MEK-1 dependent ERK1/2, Elk-1 and CREB phosphorylation and Egr-1, c-Fos expression as well as with increased STAT-5, AP-1, c-Myb and NF-kappaB DNA-binding.
  Evidence (PMID 24743741; Homo sapiens): Activation of PDGFRα stimulates proliferation of PDGFRα(+) cells through PI3K-Akt and MEK2-MAPK signaling pathways, and aberrant accumulation of PDGFRα(+) cells was conspicuous in muscles of patients with both genetic and non-genetic muscle diseases.
  Evidence (PMID 20219869; Mus musculus): Furthermore, stimulation of myoblasts with CCL2, CCL3, or CCL4 was sufficient to induce phosphorylation and activation of ERK1/2. This outcome may be functionally important because ERK1/2 activation is a component of the pathway through which many mitogenic growth factors can stimulate cell proliferation.
  Evidence (PMID 19819937; Homo sapiens): In addition to the JAK2–STAT5 pathway, the Ras GTPase–extracellular signal-regulated kinase (Ras–ERK) pathway has also been implicated in signaling of IL-5 and is important for IL-5-dependent cell survival, proliferation and differentiation of eosinophils.
  Evidence (PMID 20219869; Homo sapiens, skeletal muscle): ERK1/2 activation is a component of the pathway through which many mitogenic growth factors can stimulate cell proliferation
- ERK1/2 (protein family) up-regulates Fibrosis (phenotype) (indirect).
  Evidence (PMID 18483217; Homo sapiens): PDGF signaling has been implicated in several fibrotic conditions and is assumed to play a role in driving proliferation of cells with a myofibroblast phenotype.

Genes: AKT1, MAPK1, MAPK3, PDGFA, PDGFB, PDGFRA

Pathway: FAP: PDGFR alpha
SIGNOR pathway: SIGNOR-FapPDGFRA

Platelet-derived growth factor receptor alpha (PDGFRa) signaling pathway is activated by PGDF ligands, which bind this receptor with high affinity. This leads to proliferation through two distinct mechanisms: PI3K-Akt and MEK2-MAPK signaling pathways. Moreover, PDGF signaling has been reported to be involved in fibrosis development.